# Cell division protein kinase 2 (gene CDK2, UniProt Q5E9Y0, BMDBP01205)

Organism: Bos taurus
Type: enzyme
EC: 2.7.11.22
General function: Involved in ATP binding
Specific function: Serine/threonine-protein kinase involved in the control of the cell cycle; essential for meiosis, but dispensable for mitosis. Phosphorylates CTNNB1, USP37, p53/TP53, NPM1, CDK7, RB1, BRCA2, MYC, NPAT, EZH2. Triggers duplication of centrosomes and DNA. Acts at the G1-S transition to promote the E2F transcriptional program and the initiation of DNA synthesis, and modulates G2 progression; controls the timing of entry into mitosis/meiosis by controlling the subsequent activation of cyclin B/CDK1 by phosphorylation, and coordinates the activation of cyclin B/CDK1 at the centrosome and in the nucleus. Crucial role in orchestrating a fine balance between cellular proliferation, cell death, and DNA repair in human embryonic stem cells (hESCs). Activity of CDK2 is maximal during S phase and G2; activated by interaction with cyclin E during the early stages of DNA synthesis to permit G1-S transition, and subsequently activated by cyclin A2 (cyclin A1 in germ cells) during the late stages of DNA replication to drive the transition from S phase to mitosis, the G2 phase. EZH2 phosphorylation promotes H3K27me3 maintenance and epigenetic gene silencing. Phosphorylates CABLES1 (By similarity). Cyclin E/CDK2 prevents oxidative stress-mediated Ras-induced senescence by phosphorylating MYC. Involved in G1-S phase DNA damage checkpoint that prevents cells with damaged DNA from initiating mitosis; regulates homologous recombination-dependent repair by phosphorylating BRCA2, this phosphorylation is low in S phase when recombination is active, but increases as cells progress towards mitosis. In response to DNA damage, double-strand break repair by homologous recombination a reduction of CDK2-mediated BRCA2 phosphorylation. Phosphorylation of RB1 disturbs its interaction with E2F1. NPM1 phosphorylation by cyclin E/CDK2 promotes its dissociates from unduplicated centrosomes, thus initiating centrosome duplication. Cyclin E/CDK2-mediated phosphorylation of NPAT at G1-S transition and until prophase stimulates the NPAT-mediated activation of histone gene transcription during S phase. Required for vitamin D-mediated growth inhibition by being itself inactivated. Involved in the nitric oxide- (NO) mediated signaling in a nitrosylation/activation-dependent manner. USP37 is activated by phosphorylation and thus triggers G1-S transition. CTNNB1 phosphorylation regulates insulin internalization. Phosphorylates FOXP3 and negatively regulates its transcriptional activity and protein stability (By similarity). Phosphorylates CDK2AP2 (By similarity).

## Associated metabolites
Potassium; ADP